Type: protein
Organism: Homo sapiens

Targets:
[this protein] up-regulates the quantity of 2'-deoxyinosine 5'-phosphate(2-) (small molecule) by chemical modification. PMID 29884623
[this protein] up-regulates the quantity of IMP (small molecule) by chemical modification. PMID 29884623
[this protein] up-regulates the quantity of methylammonium (small molecule) by chemical modification. PMID 29884623
[this protein] down-regulates the quantity of N(6)-methyl-AMP(2-) (small molecule) by chemical modification. PMID 29884623
[this protein] down-regulates the quantity of N(6)-methyl-dAMP(2-) (small molecule) by chemical modification. PMID 29884623
[this protein] down-regulates the quantity of hydron (chemical) by chemical modification. PMID 29884623
[this protein] down-regulates the quantity of water (small molecule) by chemical modification. PMID 29884623

Regulator: MAPDA
Identifier: Q6DHV7
Protein name: N6-Methyl-AMP deaminase